Relations of Homo sapiens GPC1 in Comparative Toxicogenomics Database, through Pathway Commons
Gene-to-gene relations here were derived automatically, often by joining two papers through a shared chemical. They need not mean that one gene acts on the other.

GPC1 has its expression controlled by FGF2 [PMID 37664457]; TGFB1 [PMID 30165855].
GPC1 has its state changed by FLOT1 [PMID 22669515, 25895662]; FLOT2 [PMID 22669515, 25895662].
GPC1 is affected by 17beta-estradiol [PMID 22574217, 30165855]; Arsenic Trioxide [PMID 25555879]; L-ascorbic acid [PMID 25555879]; N(alpha)-methyl-L-tryptophan [PMID 31054353]; aflatoxin B1 [PMID 21632981, 21641981, 30157460]; antimycin A [PMID 33512557]; azoxystrobin [PMID 33512557]; benzo[a]pyrene [PMID 15894712, 20064835, 20106945, 20713471, 21632981, 22316170 and 3 more]; bicalutamide [PMID 15638997]; bisphenol A [PMID 31601247]; butan-1-ol [PMID 29432896]; cadmium atom [PMID 24376830]; cisplatin [PMID 21858171]; crocidolite asbestos [PMID 29553831]; cyclosporin A [PMID 20106945, 25562108]; deguelin [PMID 33512557]; diazinon [PMID 22964155]; disodium selenite [PMID 18175754]; ethanol [PMID 29432896]; fulvestrant [PMID 31601247]; isobutanol [PMID 29432896]; ivermectin [PMID 32959892]; lead(0) [PMID 19921347, 28903495]; methylarsonous acid [PMID 24625837]; ochratoxin A [PMID 29098329].
GPC1 is affected by paracetamol [PMID 22230336, 29067470, 33387578]; picoxystrobin [PMID 33512557]; piroxicam [PMID 21858171]; pyrimidifen [PMID 33512557]; quercetin [PMID 21632981]; raloxifene hydrochloride [PMID 14699072]; rotenone [PMID 33512557]; silicon dioxide [PMID 25895662]; sodium arsenite [PMID 34032870]; sulforaphane [PMID 31838189]; sunitinib [PMID 31533062]; tamoxifen [PMID 14699072]; tebufenpyrad [PMID 33512557]; temozolomide [PMID 31758290]; testosterone enanthate [PMID 17440010]; valproic acid [PMID 29154799]; vorinostat [PMID 27188386].